Pathway figure: Metabolomics: beyond biomarkers and towards mechanisms
Paper: Metabolomics: beyond biomarkers and towards mechanisms. Caroline H. Johnson, et al. Nat Rev Mol Cell Biol. ;17(7):451-459. PMC5729912, F3
Text mining of the figure suggests these Homo sapiens genes: SH3PXD2A

Caption: Diacetylspermine (DAS) has a role in biofilm-associated colon cancer. Various metabolomic and orthogonal biological techniques contributed to the association of DAS with bacterial biofilms and their role in the pathology of cancer. Fluorescence in situ hybridization (FISH) analysis and 16S rRNA sequencing identified the presence of bacterial species and biofilms on colon tissues. Untargeted and targeted metabolomics identified and validated the association of polyamine metabolites with colon cancer tissues. Stratification by biofilm status showed that DAS was upregulated primarily in biofilm-associated tissues, which was confirmed by mass spectrometry imaging. Network modelling using the KEGG and BioCyc databases, and pathway analysis using untargeted stable-isotope assisted metabolomics, showed that DAS is an end-product of polyamine metabolism. For further analysis, orthogonal techniques were used. Immunohistochemistry and immunofluorescence revealed increased cellular proliferation and pro-inflammatory cytokines in biofilm-associated tissues. The combination of these techniques led to the conclusion that bacterial biofilms induce a pro-carcinogenic state in the colon epithelium.
